Pathway figure: Proposed developmental pathways of B cells in the spleen
Paper: B Cell Development in the Spleen Takes Place in Discrete Steps and Is Determined by the Quality of B Cell Receptor–Derived Signals. By Florienne Loder, et al. J Exp Med. 1999 Jul 1;190(1):75-90. PMC2195560, Figure 10
Candidate Homo sapiens genes, from OCR of the figure and alias matching: VAV3, VAV1, VAV2, LYN, SYK, CD79A, CR2, PTPRC

Caption: Proposed developmental pathways of B cells in the spleen. The B cell subpopulations described in this paper are depicted as they would appear in a flow cytometric profile after staining with anti-IgM and anti-CD21 Abs. T1 B cells recently immigrated from the bone marrow develop into T2 B cells if they receive a BCR-mediated signal. This signal is insufficient in Ig-α– and Syk-deficient mice. Progression of T2 B cells into the mature long-lived pool (M) is blocked in mice with qualitative and quantitative defects in BCR signaling function, as in Btk-, Vav-, Lyn-, and CD45−/− mice, and in transgenic mice with a dominant-negative form of MEK (DN-MEK), which is only expressed in B cells. MZ B cells are thought to derive from mature B cells but are also found in mice with a developmental arrest at the T2 stage, leaving open the possibility that they can also be derived from T2 B cells. It is presently unclear whether T1 B cells can directly differentiate into mature cells in the spleen. Solid arrows, major pathways; broken arrows, possible pathways; ⊥, pathway blocked; *inferred from the literature; **our unpublished data.
